Type: protein
Organism: Homo sapiens

Curated causal relations that act on it:
1. EP300 (Histone acetyltransferase p300) increases the expression of [this protein] by transcriptional regulation (indirect).
  Evidence (PMID 12954631; Homo sapiens): these results suggest that Sp1 and AP1 sites in the essential promoter region are critical for EGF response, and Sp1 showed a functional cooperation with c-Jun and coactivators p300/CBP in driving the transcriptional regulation of EGF-induced keratin 16 gene expression. The coactivators p300/CBP could collaborate with Sp1 and c-Jun in the activation of keratin 16 promoter.
2. JUN (Transcription factor Jun) increases the expression of [this protein] by transcriptional regulation (indirect).
  Evidence (PMID 12954631; Homo sapiens, HaCaT cell): these results suggest that Sp1 and AP1 sites in the essential promoter region are critical for EGF response, and Sp1 showed a functional cooperation with c-Jun and coactivators p300/CBP in driving the transcriptional regulation of EGF-induced keratin 16 gene expression. The coactivators p300/CBP could collaborate with Sp1 and c-Jun in the activation of keratin 16 promoter.
3. NFE2L2 (Nuclear factor erythroid 2-related factor 2) increases the expression of [this protein] by transcriptional regulation (indirect).
  Evidence (PMID 18629308; Homo sapiens): When overexpressed in HaCaT cells, NRF2 was also directly involved in not only the up-regulation of the detoxification gene thioredoxin but also K16 gene expression.
4. SP1 (Transcription factor Sp1) increases the expression of [this protein] by transcriptional regulation (indirect).
  Evidence (PMID 12954631; Homo sapiens, HaCaT cell): these results suggest that Sp1 and AP1 sites in the essential promoter region are critical for EGF response, and Sp1 showed a functional cooperation with c-Jun and coactivators p300/CBP in driving the transcriptional regulation of EGF-induced keratin 16 gene expression. The coactivators p300/CBP could collaborate with Sp1 and c-Jun in the activation of keratin 16 promoter.

Regulated entity: KRT16
Identifier: P08779
Protein name: Keratin, type I cytoskeletal 16